# NitT/TauT family transport system substrate-binding protein
KEGG ortholog K02051
Symbol: ABC.SN.S

Functional classification:
- KEGG Orthology (KO) > Brite Hierarchies > Protein families: signaling and cellular processes > Transporters
- Transporters > ABC transporters, prokaryotic type > Mineral and organic ion transporters > NitT/TauT family transporter

Genes in model organisms:
- Bacillus subtilis subsp. subtilis 168: ytlA
- Pseudomonas aeruginosa PAO1: PA2328, PA3513
- Synechocystis sp. PCC 6803: sll0473, sll1080

Cross-references:
- COG: COG0715
- TC: 3.A.1.16 3.A.1.17

References:
- Saier MH Jr. Families of transmembrane transporters selective for amino acids and their derivatives. Microbiology 146 ( Pt 8):1775-95 (2000) doi:10.1099/00221287-146-8-1775
